GOLGA8EP: innate immunity interactions
Curated in InnateDB. Organism: Homo sapiens.

- ATF4 interacts with GOLGA8EP (physical association). two hybrid, PMID 25416956
- BAAT interacts with GOLGA8EP (physical association). two hybrid, PMID 25416956